Biosynthesis of komodoquinone B in Streptomyces sp. NRRL S-378

Organism: Streptomyces sp. NRRL S-378 (NCBI taxon 1463904)
Biosynthetic class: PKS, Type II; saccharide, hybrid/tailoring (glycosyltransferase IH80_RS0102715; glycosyltransferase IH80_RS0102725; glycosyltransferase IH80_RS0102785; glycosyltransferase IH80_RS0102815; glycosyltransferase IH80_RS0102835)
Locus: NZ_JOBX01000002.1, positions 186402-230564. Evidence linking the locus to the compound: Enzymatic assays
Annotation: completeness complete, quality questionable.

Compounds
- komodoquinone B: C19H16O7, 356.3300 Da; class Cyclic polyketide; SMILES C[C@]1(C[C@@H](C2=C(C3=C(C(=C2C1)O)C(=O)C4=C(C3=O)C(=CC=C4)O)O)O)O; bioactivity: cytotoxic; structure evidence: NMR [doi:10.1021/acschembio.9b00238]; database ids chemspider:8196720, npatlas:NPA019430

Genes, in cluster order
- IH80_RS0102665 (WP_030957320.1): 3-ketoreductase. predicted role: biosynthetic, additional
- IH80_RS0102670 (WP_030957322.1): DegT/DnrJ/EryC1/StrS family aminotransferase. predicted role: biosynthetic, additional; domains DegT_DnrJ_EryC1; EC 2.6.1.-
- IH80_RS0102675 (WP_030957324.1): class I SAM-dependent methyltransferase. predicted role: biosynthetic, additional; EC 2.1.1.-
- IH80_RS0102680 (WP_030957326.1): cyclase family protein. EC 3.5.-.-
- IH80_RS45245 (WP_199819204.1): hypothetical protein
- IH80_RS0102685 (WP_234432093.1): nuclear transport factor 2 family protein
- IH80_RS0102690 (WP_199819199.1): NAD(P)-dependent oxidoreductase. predicted role: biosynthetic, additional; domains RmlD_sub_bind
- IH80_RS0102695 (WP_030957330.1): phosphopantetheine-binding protein. predicted role: biosynthetic, additional; domain order PP-binding
- IH80_RS0102700 (WP_030957332.1): class I SAM-dependent methyltransferase. predicted role: biosynthetic, additional; EC 2.1.1.-
- IH80_RS0102705 (WP_078906285.1): aromatic ring-hydroxylating dioxygenase subunit alpha. EC 1.14.13.-
- IH80_RS0102710 (WP_030957336.1): class I SAM-dependent methyltransferase. EC 2.1.1.-
- IH80_RS0102715 (WP_030957338.1): activator-dependent family glycosyltransferase. predicted role: biosynthetic; domains MGT
- IH80_RS0102720 (WP_030957340.1): FAD-binding protein. predicted role: biosynthetic, additional
- IH80_RS0102725 (WP_030957341.1): DUF1205 domain-containing protein. predicted role: biosynthetic; domains MGT
- IH80_RS0102730 (WP_030957343.1): NAD-dependent epimerase/dehydratase family protein. predicted role: biosynthetic, additional; domains RmlD_sub_bind
- IH80_RS0102735 (WP_030957345.1): acyl-CoA dehydrogenase family protein. predicted role: biosynthetic; domains CaiA, Acyl-CoA_dh_N, Acyl-CoA_dh_M, Acyl-CoA_dh_1; EC 1.-.-.-
- IH80_RS0102740 (WP_030957347.1): methyltransferase. predicted role: biosynthetic, additional
- IH80_RS0102745 (WP_030957349.1): alpha/beta hydrolase. predicted role: biosynthetic, additional; domains PF00561, Abhydrolase_6
- IH80_RS0102750 (WP_030957350.1): DSBA oxidoreductase
- IH80_RS0102755 (WP_030957351.1): ester cyclase. predicted role: biosynthetic, additional; domains PF07366
- IH80_RS0102760 (WP_030957352.1): antibiotic biosynthesis monooxygenase family protein
- IH80_RS0102765 (WP_030957354.1): beta-ketoacyl-[acyl-carrier-protein] synthase family protein. predicted role: biosynthetic; domain order PKS_KS(Iterative-KS); EC 2.3.1.-
- IH80_RS0102770 (WP_030957356.1): ketosynthase chain-length factor. predicted role: biosynthetic; domain order PKS_KS(Iterative-KS)
- IH80_RS0102775 (WP_030957358.1): SDR family NAD(P)-dependent oxidoreductase. predicted role: biosynthetic, additional; domain order PKS_KR
- IH80_RS0102780 (WP_030957360.1): aromatase/cyclase. predicted role: biosynthetic, additional; domain order Polyketide_cyc2 - Polyketide_cyc
- IH80_RS0102785 (WP_030957361.1): activator-dependent family glycosyltransferase. predicted role: biosynthetic; domains MGT
- IH80_RS0102790 (WP_051808697.1): SDR family oxidoreductase. predicted role: biosynthetic, additional; domain order PKS_KR; EC 1.-.-.-
- IH80_RS0102795 (WP_030957364.1): P450-derived glycosyltransferase activator. predicted role: biosynthetic, additional; domains p450
- IH80_RS0102800 (WP_107056739.1): ABC transporter ATP-binding protein. predicted role: transport
- IH80_RS0102805 (WP_030957368.1): ABC transporter permease. predicted role: transport
- IH80_RS45655 (WP_037631637.1): helix-turn-helix transcriptional regulator
- IH80_RS0102815 (WP_030957371.1): activator-dependent family glycosyltransferase. predicted role: biosynthetic; domains MGT
- IH80_RS0102820 (WP_030957372.1): FAD-dependent monooxygenase. predicted role: biosynthetic, additional
- IH80_RS0102825 (WP_030957374.1): phytanoyl-CoA dioxygenase family protein. predicted role: biosynthetic, additional; domains PhyH
- IH80_RS0102830 (WP_051808699.1): P450-derived glycosyltransferase activator. predicted role: biosynthetic, additional; domains p450
- IH80_RS0102835 (WP_030957378.1): activator-dependent family glycosyltransferase. predicted role: biosynthetic; domains MGT
- IH80_RS0102840 (WP_030957379.1): FkbM family methyltransferase
- IH80_RS0102845 (WP_051808700.1): DUF418 domain-containing protein
- IH80_RS0102850 (WP_030957381.1): class I SAM-dependent methyltransferase. predicted role: biosynthetic, additional; domains PCMT; EC 2.1.1.-
- IH80_RS0102855 (WP_158943267.1): dTDP-4-dehydrorhamnose 3,5-epimerase. predicted role: biosynthetic, additional; domains dTDP_sugar_isom; EC 5.1.3.13
- IH80_RS0102860 (WP_234432094.1): NDP-hexose 2,3-dehydratase family protein
- IH80_RS0102865 (WP_199819203.1): BTAD domain-containing putative transcriptional regulator. predicted role: regulatory

References: PMID 30995392, doi:10.1021/acschembio.9b00238